arginase (EC 3.5.3.1): catalytic mechanism

Arginase (L-arginine amidinohydrolase, E.C. 3.5.3.1) is a metal ion dependent enzyme that catalyzes the hydrolysis of L-arginine to L-ornithine and urea. The enzyme is widely distributed throughout the evolutionary spectrum in organisms as diverse as bacteria, yeast, plants and animals Arginase catalyses the divalent cation-dependent hydrolysis of L-arginine to form the non-proteinogenic amino acid L-ornithine and urea. Arginase is a manganese-dependent enzyme that catalyzes the hydrolysis of L-arginine to L-ornithine and urea. In ureotelic animals arginase is the final enzyme of the urea cycle, but in many species it has a wider role controlling the use of arginine for other metabolic purposes, including the production of creatine, polyamines, proline and nitric oxide. Arginase activity is regulated by various small molecules, including the product L-ornithine.
Reference protein: Arginase, rocF (P53608) of Bacillus caldovelox
Reaction: water (CHEBI:15377) + L-argininium(1+) (CHEBI:32682) => L-ornithinium(1+) (CHEBI:46911) + urea (CHEBI:16199)

Mechanism proposal 1 (rating 3 of 3): The substrate L-arginine binds to the active site, but does not coordinate to the metal ion centres directly. The metal-bridging hydroxide then initiates a nucleophilic attack on the substrate's guanidinium group, which leads to the formation of a tetrahedral intermediate. Following a proton transfer to the leaving amino group mediated by Asp-128, the collapse of the tetrahedral intermediate yields products l-ornithine and urea. In the final step, to regenerate the active site and release the products, a water molecule enters to bridge the binuclear manganese cluster, causing the urea product to move to a terminal coordination site on manganese 1. The dissociation of the product facilitates ionisation of the metal-bridging water molecule to yield the catalytically active hydroxide ion. Proton transfer from metal-bridging water to bulk-solvent is mediated by the side chain of His-141.
Step 1. 
References: Mechanistic and metabolic inferences from the binding of substrate analogues and products to arginase. (PMID:11258880); Arginase-boronic acid complex highlights a physiological role in erectile function. (PMID:10542097); Probing Erectile Function: S-(2-Boronoethyl)-l-Cysteine Binds to Arginase as a Transition State Analogue and Enhances Smooth Muscle Relaxation in Human Penile Corpus Cavernosum†,‡ (PMID:11258879); Arginase: a binuclear manganese metalloenzyme. (PMID:10693141); doi:10.1016/s0969-2126(99)80056-2; Arginase: Structure, Mechanism, and Physiological Role in Male and Female Sexual Arousal (PMID:15766238); doi:10.1021/bi00201a012; Altering the Binuclear Manganese Cluster of Arginase Diminishes Thermostability and Catalytic Function† (PMID:9265637); Chemical Modification and Site-Directed Mutagenesis of Human Liver Arginase: Evidence That the Imidazole Group of Histidine-141 Is Not Involved in Substrate Binding (PMID:10545206); Structure of a unique binuclear manganese cluster in arginase (PMID:8849731); l-Arginine Binding to Liver Arginase Requires Proton Transfer to Gateway Residue His141 and Coordination of the Guanidinium Group to the Dimanganese(II,II) Center† (PMID:9622506); Mutagenic and kinetic support for an allosteric site in arginase from the extreme thermophile Bacillus caldovelox, which allows activation by arginine (PMID:25447142); Structural, enzymatic and biochemical studies on Helicobacter pylori arginase (PMID:23454280); The Second-Shell Metal Ligands of Human Arginase Affect Coordination of the Nucleophile and Substrate (PMID:21053939); Determination of the Catalytic Pathway of a Manganese Arginase Enzyme Through Density Functional Investigation (PMID:19288480); Evidence That Histidine-163 Is Critical for Catalytic Activity, but Not for Substrate Binding to Escherichia coli Agmatinase (PMID:10527864)

Catalytic residues:
- His99 (His99 in PDB 1cev chain A, CATH 3.40.800.10): metal ligand
- Asp126 (Asp126 in PDB 1cev chain A, CATH 3.40.800.10): metal ligand, modifies pKa, proton shuttle (general acid/base)
- Glu271 (Glu271 in PDB 1cev chain A, CATH 3.40.800.10): electrostatic stabiliser, steric role
- His124 (His124 in PDB 1cev chain A, CATH 3.40.800.10): metal ligand
- Asp122 (Asp122 in PDB 1cev chain A, CATH 3.40.800.10): metal ligand
- Asp226 (Asp226 in PDB 1cev chain A, CATH 3.40.800.10): metal ligand
- Asp228 (Asp228 in PDB 1cev chain A, CATH 3.40.800.10): metal ligand
- His139 (His139 in PDB 1cev chain A, CATH 3.40.800.10): proton shuttle (general acid/base), steric role
